A KEGG ortholog group

## Reactions catalysed
tRNA queuine + Acceptor + H2O <=> Epoxyqueuosine in tRNA + Reduced acceptor (R12500)

## Functional classification
KEGG Orthology (KO) > Brite Hierarchies > Protein families: genetic information processing > Transfer RNA biogenesis
Enzymes > 1. Oxidoreductases > 1.17  Acting on CH or CH2 groups > 1.17.99  With unknown physiological acceptors > 1.17.99.6  this ortholog
Transfer RNA biogenesis > Prokaryotic type > tRNA modification factors > Other tRNA modification factors

This ortholog is epoxyqueuosine reductase.
KEGG ortholog K18979
Symbol: queG
EC: 1.17.99.6

## Genes in model organisms
Escherichia coli K-12 MG1655: queG
Bacillus subtilis subsp. subtilis 168: yhbA
Pseudomonas aeruginosa PAO1: PA4950
Synechocystis sp. PCC 6803: sll1348

## Cross-references
COG: COG1600
GO: 0052693

## References
Miles ZD et al. Discovery of epoxyqueuosine (oQ) reductase reveals parallels between halorespiration and tRNA modification. Proc Natl Acad Sci U S A 108:7368-72 (2011) doi:10.1073/pnas.1018636108
